MCM3 (Homo sapiens): relations recorded in PhosphoSitePlus

MCM3 has its phosphorylation controlled by ATM [PMID 15210935, 21983960, 23749302]; ATR [PMID 15210935, 21983960, 23749302]; CDK2 [PMID 15302935, 18452278, 18669648, 18691976, 19081932, 19276368 and 41 more]; CHEK1 [PMID 18283219, 18452278, 18669648, 19276368, 19690332, 20071362 and 12 more]; DAPK1 [PMID 18283219, 18452278, 18669648, 19276368, 19690332, 20071362 and 12 more].
MCM3 has its state changed by ATR [PMID 11090622, 12545175, 12620222, 15210935, 15279790, 15707391 and 2 more]; CDK2 [PMID 11931757, 15302935, 18452278, 18669648, 18691976, 19081932 and 42 more].